L-methionine biosynthesis via de novo pathway in Streptococcus agalactiae serotype III (strain NEM316)

Class: Amino-acid biosynthesis

Sub-pathway: L-methionine from L-homocysteine (MetE route)
Step 1 of 1: 5-methyltetrahydropteroyltriglutamate--homocysteine methyltransferase, gene metE (gbs2005), UniProt P65344, EC 2.1.1.14
  5-methyltetrahydropteroyltri-L-glutamate + L-homocysteine = tetrahydropteroyltri-L-glutamate + L-methionine [RHEA:21196]
  Cofactors: Zn(2+)
  Evidence for the pathway: by sequence model
